urokinase plasminogen activator (one-chain):uPAR (urokinase plasminogen activator (one-chain):uPAR [plasma membrane])
Signalling relations curated in SPIKE. Organism: Homo sapiens.
Generated from Reactome urokinase_plasminogen_activator__one_chain__uPAR__plasma_membrane_1. Matched to Reactome urokinase plasminogen activator (two-chain):uPAR [plasma membrane]

- Complex with members: PLAUR, PLAU